Bifidobacterium longum subsp
Inefficient Metabolism of the Human Milk Oligosaccharides Lacto-N-tetraose and Lacto-N-neotetraose Shifts Bifidobacterium longum subsp. infantis Physiology. Ezgi Özcan, et al. Front Nutr. 2018;5:46. PMC5989456, Figure 3

Bifidobacterium longum subsp. infantis metabolic pathways for utilization of lacto-N-tetraose (LNT) and lacto-N-neotetraose (LNnT) and their constituent monosaccharides. LNT and LNnT translocate through the cell membrane facilitated by ABC transporters. Intracellular glycosyl hydrolases process HMO into constituent monosaccharides to enter the central fermentative pathway. This pathway involves the characteristic fructose-6-phosphate phosphoketolase (F6PPK) activity denoted in blue. Genes encoding intracellular metabolic enzymes are depicted next to arrows according to their locus tag in the ATCC 15697 genome. Solid arrows are direct conversions with dashed arrows depicting the sequential actions of multiple enzymes. Predicted catabolic operations that feed into the F6PPK pathway and their corresponding products are denoted as purple. Stoichiometric coefficients of secreted metabolites, ATP, and NAD+ produced during metabolism are labeled in red. Experimental observations depicted in Figures , including stoichiometry are incorporated.
